Automatic matches of the figure's words to Homo sapiens gene names (unchecked): CCM2, PTBP2, KRIT1

Caption: Model for the function of ccm2l in cardiovascular development. In our model, Ccm2l binds Ccm1 through Ccm1’s N-terminal region. When the two NPXY motifs in Ccm1 are disrupted, the NPYF motif is sufficient to allow binding between Ccm1 and Ccm2l. This differs from the Ccm2–Ccm1 interaction, for which the NPXY motifs are required for full-strength binding. We hypothesize that although the NPXY/F motif requirements for the Ccm1–Ccm2l and Ccm1–Ccm2 interactions differ, the two complexes transduce partially overlapping signals. Thus, when Ccm2l is reduced, exogenously supplied Ccm2 can rescue heart morphology and blood circulation in a substantial proportion of embryos. The downstream signaling events common to the Ccm1–Ccm2 and Ccm1–Ccm2l interactions are essential for normal cardiovascular development, and in their absence the endocardium and inflow tract become dilated and blood circulation is compromised.
Paper: ccm2-like is required for cardiovascular development as a novel component of the Heg-CCM pathway. Jonathan N. Rosen, et al. Dev Biol. ;376(1):74-85. PMC4301579, F6
Pathway figure: Model for the function of ccm2l in cardiovascular development
